OR6A2: pathway-derived functional interactions
Reactome functional interaction network. Organism: Homo sapiens.

- OR6A2 is acted on by [activation] REEP1.
- OR6A2 is functionally linked, without direction, to [same complex, shared input] RTP1, RTP2.